Organism: Homo sapiens

Ligands in cell-cell communication lists:
GNAS (Protein ALEX): listed by Baccin 2019 (via LIANA), CellTalkDB, Cellinker (via LIANA), EMBRACE (via LIANA), LRdb, NicheNet v2, OmniPath ligrecextra, Ramilowski 2015, iTALK; literature supported; PMID 26198319, 32196115, 12488443, 38335293, 16114876, 16460020, 11895442, 16352729
GHRL (Appetite-regulating hormone): listed by CellPhoneDB (via LIANA), CellTalkDB, LIANA consensus, NicheNet v1; predicted; PMID 32103204
PTGIS (Prostacyclin synthase): listed by OmniPath ligrecextra, Pavlicev 2017; PMID 34949672, 21508345
Prostaglandin I2: listed by MEBOCOST, MetaLinksDB; metabolite receptor; metabolite activation; metabolite binding; score 929
(-)-Morphine: listed by MetaLinksDB; metabolite binding; score 382
13,14-Dihydro PGE1: listed by MetaLinksDB; metabolite binding; score 408
2-Arachidonyl Glycerol ether: listed by MetaLinksDB; metabolite binding; score 205
ADCYAP1 (Pituitary adenylate cyclase-activating polypeptide): listed by NicheNet v1; predicted
ADM (Pro-adrenomedullin): listed by NicheNet v1; predicted
ADM2 (Protein ADM2): listed by NicheNet v1; predicted
AVP (Vasopressin-neurophysin 2-copeptin): listed by NicheNet v1; predicted
Acetaldehyde: listed by MetaLinksDB; metabolite binding; score 322
Adenosine: listed by MetaLinksDB; metabolite binding; score 930
Alfentanil: listed by MetaLinksDB; metabolite binding; score 273
Amitriptyline: listed by MetaLinksDB; metabolite binding; score 286
Amoxapine: listed by MetaLinksDB; metabolite binding; score 214
Amphetamine: listed by MetaLinksDB; metabolite binding; score 275
Anandamide: listed by MetaLinksDB; metabolite binding; score 211
Bimatoprost: listed by MetaLinksDB; metabolite binding; score 800
CALCA (Calcitonin gene-related peptide 1): listed by NicheNet v1; predicted
CALCB (Calcitonin gene-related peptide 2): listed by NicheNet v1; predicted
CGA (Glycoprotein hormones alpha chain): listed by NicheNet v1; predicted
CRH (Corticotropin-releasing hormone): listed by NicheNet v1; predicted
Carvedilol: listed by MetaLinksDB; metabolite binding; score 274
Chlorpromazine: listed by MetaLinksDB; metabolite binding; score 267
Ciprofloxacin: listed by MetaLinksDB; metabolite binding; score 282
Clenbuterol: listed by MetaLinksDB; metabolite binding; score 276
Cyclohexylamine: listed by MetaLinksDB; metabolite binding; score 307
D-Mannose: listed by MetaLinksDB; metabolite binding; score 322
Desipramine: listed by MetaLinksDB; metabolite binding; score 280
Dopamine: listed by MetaLinksDB; metabolite binding; score 925
FSHB (Follitropin subunit beta): listed by NicheNet v1; predicted
GCG (Pro-glucagon): listed by NicheNet v1; predicted
GHRH (Somatoliberin): listed by NicheNet v1; predicted
GIP (Gastric inhibitory polypeptide): listed by NicheNet v1; predicted
Glycine: listed by MetaLinksDB; metabolite binding; score 283
Guanosine diphosphate: listed by MetaLinksDB; metabolite binding; score 900
Guanosine triphosphate: listed by MetaLinksDB; metabolite binding; score 908
Histamine: listed by MetaLinksDB; metabolite binding; score 943; metabolite activation
IAPP (Islet amyloid polypeptide): listed by NicheNet v1; predicted
INSL3 (Insulin-like 3): listed by NicheNet v1; predicted
Iloprost: listed by MetaLinksDB; metabolite binding; score 800; metabolite activation
Indomethacin: listed by MetaLinksDB; metabolite binding; score 961; metabolite inhibition
LHB (Lutropin subunit beta): listed by NicheNet v1; predicted
Misoprostol: listed by MetaLinksDB; metabolite binding; score 835; metabolite inhibition
Norepinephrine: listed by MetaLinksDB; metabolite binding; score 937
Nortriptyline: listed by MetaLinksDB; metabolite binding; score 286
Oxymetazoline: listed by MetaLinksDB; metabolite binding; score 270
PA(16:0/16:0): listed by MetaLinksDB; metabolite binding; score 322
PE(16:0/16:0): listed by MetaLinksDB; metabolite binding; score 322
PGI2 (made or released through PTGIS): listed by CellChatDB v2; Prostaglandin signalling; non-protein signaling; PMID 34949672, 21508345
POMC (Pro-opiomelanocortin): listed by NicheNet v1; predicted
PTGDS (Prostaglandin-H2 D-isomerase): listed by Pavlicev 2017
PTGES (Prostaglandin E synthase): listed by Pavlicev 2017
PTGES2 (Prostaglandin E synthase 2): listed by Pavlicev 2017
PTGES3 (Prostaglandin E synthase 3): listed by Pavlicev 2017
PTGS2 (Prostaglandin G/H synthase 2): listed by Pavlicev 2017
PTH (Parathyroid hormone): listed by NicheNet v1; predicted
PTHLH (Parathyroid hormone-related protein): listed by NicheNet v1; predicted
Palmitic acid: listed by MetaLinksDB; metabolite binding; score 467; metabolite activation
Polyoxyethylene 40 monostearate: listed by MetaLinksDB; metabolite binding; score 287
Prazosin: listed by MetaLinksDB; metabolite binding; score 478
Prostacyclin (made or released through PTGIS): listed by CellPhoneDB v5; ligand-receptor
Prostaglandin E1: listed by MetaLinksDB; metabolite activation; metabolite binding; score 827
Prostaglandin E2: listed by MetaLinksDB; metabolite binding; score 970; metabolite activation
RLN1 (Prorelaxin H1): listed by NicheNet v1; predicted
RLN2 (Prorelaxin H2): listed by NicheNet v1; predicted
RLN3 (Relaxin-3): listed by NicheNet v1; predicted
Retinal: listed by MetaLinksDB; metabolite binding; score 322
SCT (Secretin): listed by NicheNet v1; predicted
Serotonin: listed by MetaLinksDB; metabolite binding; score 928
TSHB (Thyrotropin subunit beta): listed by NicheNet v1; predicted
Tamsulosin: listed by MetaLinksDB; metabolite binding; score 325
Thioproperazine: listed by MetaLinksDB; metabolite binding; score 275
Thymidine: listed by MetaLinksDB; metabolite binding; score 205
Trazodone: listed by MetaLinksDB; metabolite binding; score 209
Trehalose: listed by MetaLinksDB; metabolite binding; score 322
VIP (VIP peptides): listed by NicheNet v1; predicted
Valsartan: listed by MetaLinksDB; metabolite binding; score 417; metabolite activation
beta-Ionone: listed by MetaLinksDB; metabolite binding; score 322

Receptor: PTGIR
Protein name: Prostacyclin receptor